KEL1 (SGD:S000001201)
GO-CAM causal activity model. Organism: Saccharomyces cerevisiae S288C.

Annotated activities:
- KEL1 acts in regulation of cell shape [mutant phenotype: PMID 9786949]
- KEL1 acts in regulation of vesicle-mediated transport [mutant phenotype: PMID 24828508]
- KEL1 acts in negative regulation of exit from mitosis [mutant phenotype: PMID 12234925]
- KEL1 acts in regulation of formin-nucleated actin cable assembly [genetic interaction: PMID 24828508]
- KEL1 acts in cytogamy [mutant phenotype: PMID 9786949]
- KEL1 acts in regulation of cytokinesis [genetic interaction: PMID 24828508]
Other statements:
- KEL1 (located in cell cortex) [direct assay: PMID 23673619]
- KEL1 (located in cellular bud neck) [direct assay: PMID 9786949]
- KEL1 (located in cellular bud tip) [direct assay: PMID 9786949]
- KEL1 (located in cytoplasm) [high throughput direct assay: PMID 11914276]
- KEL1 (located in mating projection tip) [high throughput direct assay: PMID 19053807]
- KEL1 (located in prospore membrane) [high throughput direct assay: PMID 24390141]
- KEL1 (part of Kelch-containing formin regulatory complex) [direct assay: PMID 24828508]